(+)-alpha-Pinene (cpd03747) in ModelSEED biochemistry

formula C10H16, charge 0, mass 136.0; SMILES CC1=CC[C@@H]2C[C@H]1C2(C)C; InChIKey GRWFGVWFFZKLTI-RKDXNWHRSA-N

Synonyms: (+)-3,6,6-TRIMETHYLBICYCLO[3.1.1]HEPT-2-ENE; (1R,5R)-2,6,6-Trimethylbicyclo[3.1.1]hept-2-ene; (1R,5R)-2,6,6-trimethylbicyclo[3.1.1]hept-2-ene; (1R,5R)-alpha-pinene; (1R,5R)-pin-2-ene; alpha-Pinene(dextro)

KEGG C06306; MetaCyc CPD-8754; ChEBI 28261; BiGG appnn

Formed in:
- Geranyldiphosphate => PPi + (+)-alpha-Pinene (rxn16820, EC 4.2.3.121)
Consumed in:
- (+)-alpha-Pinene + AH2 <=> H2O + Myrtenol + A (rxn15608, EC 1.14.-.-)
- O2 + 2 H+ + (+)-alpha-Pinene + 2 e- <=> H2O + Pinocarveol (rxn15610, EC 1.14.-.-)
- NADH + O2 + H+ + (+)-alpha-Pinene => H2O + NAD + alpha-Pinene-oxide (rxn15612, EC 1.14.13.-)